# CD3D (CD3 delta subunit of T-cell receptor complex)

Organism: Homo sapiens
Source: CollecTRI2
Regulator class: candidate transcription cofactor
Content: signed links from curated resources and from text mining of abstracts (ExTRI2); counts in brackets are statements of an increase or a decrease

Activated targets (2):
- CD3E (CD3 epsilon subunit of T-cell receptor complex): ExTRI2; PMID 2971614, 7757067, 34249896
- TRBV20OR9-2 (T cell receptor beta variable 20/OR9-2 (non-functional)): ExTRI2; PMID 21926461, 23336327
